Pathway: L-homocysteine biosynthesis
Organism: Cupriavidus metallidurans (strain ATCC 43123 / DSM 2839 / NBRC 102507 / CH34) (Ralstonia metallidurans)

Class: Amino-acid biosynthesis

Sub-pathway: L-homocysteine from S-adenosyl-L-homocysteine
Step 1 of 1: Adenosylhomocysteinase, gene ahcY (Rmet_0170), UniProt Q1LS20, EC 3.13.2.1
  S-adenosyl-L-homocysteine + H2O = L-homocysteine + adenosine [RHEA:21708]
  Cofactors: NAD(+)
  Location: Cytoplasm
  Function: May play a key role in the regulation of the intracellular concentration of adenosylhomocysteine.
  Evidence for the pathway: by sequence model
